MNXR154275: Acyl-COA: diacylglycerol acyltransferase (16:1(9Z)/20:5(5Z,8Z,11Z,14Z,17Z)/16:3(6Z,9Z,12Z))

Reaction: 1,2-Diacyl-sn-glycerol(16:1(9Z)/20:5(5Z,8Z,11Z,14Z,17Z)) (MNXM1091529) + (6Z,9Z,12Z)-hexadecatrienoyl-CoA (C16:3) (MNXM1093120) = Triacylglycerol (16:1(9Z)/20:5(5Z,8Z,11Z,14Z,17Z)/16:3(6Z,9Z,12Z)) (MNXM1094204) + CoA (MNXM727276)
Not balanced or not checked.
Compounds:
- 1,2-Diacyl-sn-glycerol(16:1(9Z)/20:5(5Z,8Z,11Z,14Z,17Z)) (MNXM1091529; biggM:12dgr1619Z205n3)
- (6Z,9Z,12Z)-hexadecatrienoyl-CoA (C16:3) (MNXM1093120; biggM:hd6912coa)
- Triacylglycerol (16:1(9Z)/20:5(5Z,8Z,11Z,14Z,17Z)/16:3(6Z,9Z,12Z)) (MNXM1094204; biggM:tag1619Z205n3163n4)
- CoA (MNXM727276; chebi:57287), C21H32N7O16P3S, charge -4, SMILES CC(C)(COP(=O)([O-])OP(=O)([O-])OC[C@H]1O[C@@H](N2C=NC3=C2N=CN=C3N)[C@H](O)[C@@H]1OP(=O)([O-])[O-])[C@@H](O)C(=O)NCCC(=O)NCCS

The same reaction in each source database:
- BiGG ACOADAGAT_HDE_EPA_HDTE_c (Acyl-COA: diacylglycerol acyltransferase (16:1(9Z)/20:5(5Z,8Z,11Z,14Z,17Z)/16:3(6Z,9Z,12Z))): Coenzyme A + Triacylglycerol (16:1(9Z)/20:5(5Z,8Z,11Z,14Z,17Z)/16:3(6Z,9Z,12Z)) = (6Z,9Z,12Z)-hexadecatrienoyl-CoA (C16:3) + 1,2-Diacyl-sn-glycerol(16:1(9Z)/20:5(5Z,8Z,11Z,14Z,17Z))
